Data on one enzyme class from the literature (BRENDA) (part 4 of 6)
Reaction: shikimate + NADP+ = 3-dehydroshikimate + NADPH + H+

Bontpart, T.; Marlin, T.; Vialet, S.; Guiraud, J.L.; Pinasseau, L.; Meudec, E.; Sommerer, N.; Cheynier, V.; Terrier, N. Two shikimate dehydrogenases, VvSDH3 and VvSDH4, are involved in gallic acid biosynthesis in grapevine (2016), J. Exp. Bot., 67, 3537-3550.
Organisms: Vitis vinifera
Natural substrates and products: shikimate + NADP+ <=> 3-dehydroshikimate + NADPH + H+
Substrates and products: isozyme VvSDH1 also produces gallate from shikimate with NADP+; isozyme VvSDH2 does not produce gallate from shikimate; isozyme VvSDH3 also produces gallate from shikimate with NADP+ with low activity; isozyme VvSDH4 also produces gallate from shikimate with NADP+ with low activity
Cofactors: NADP+; NADPH
KM: 0.023 mM for NADP+ (pH 7.0, 30°C, recombinant isozyme VvSDH3); 0.027 mM for shikimate (pH 9.0, 30°C, recombinant isozyme VvSDH3); 0.038 mM for NADP+ (pH 9.0, 30°C, recombinant isozyme VvSDH3); 0.046 mM for 3-dehydroshikimate (pH 7.0, 30°C, recombinant isozyme VvSDH3); 0.0538 mM for NADP+ (pH 9.0, 30°C, recombinant isozyme VvSDH4); 0.07 mM for shikimate (pH 9.0, 30°C, recombinant isozyme VvSDH1); 0.114 mM for NADP+ (pH 9.0, 30°C, recombinant isozyme VvSDH1); 0.1468 mM for shikimate (pH 9.0, 30°C, recombinant isozyme VvSDH4); 0.155 mM for shikimate (pH 7.0, 30°C, recombinant isozyme VvSDH1); 0.157 mM for 3-dehydroshikimate (pH 7.0, 30°C, recombinant isozyme VvSDH1); 0.217 mM for NADP+ (pH 7.0, 30°C, recombinant isozyme VvSDH1); 0.422 mM for shikimate (pH 7.0, 30°C, recombinant isozyme VvSDH3); 186 mM for 3-dehydroshikimate (pH 7.0, 30°C, recombinant isozyme VvSDH4)
kcat: 5.16 s-1 for shikimate (pH 9.0, 30°C, recombinant isozyme VvSDH3); 7.56 s-1 for shikimate (pH 7.0, 30°C, recombinant isozyme VvSDH3); 8.62 s-1 for 3-dehydroshikimate (pH 7.0, 30°C, recombinant isozyme VvSDH3); 11.72 s-1 for shikimate (pH 7.0, 30°C, recombinant isozyme VvSDH1); 19.78 s-1 for NADP+ (pH 7.0, 30°C, recombinant isozyme VvSDH3); 26.11 s-1 for NADP+ (pH 9.0, 30°C, recombinant isozyme VvSDH3); 26.12 s-1 for shikimate (pH 9.0, 30°C, recombinant isozyme VvSDH4); 28.89 s-1 for NADP+ (pH 9.0, 30°C, recombinant isozyme VvSDH4); 30.7 s-1 for NADP+ (pH 7.0, 30°C, recombinant isozyme VvSDH1); 94.55 s-1 for shikimate (pH 9.0, 30°C, recombinant isozyme VvSDH1); 95.85 s-1 for 3-dehydroshikimate (pH 7.0, 30°C, recombinant isozyme VvSDH1); 239 s-1 for NADP+ (pH 9.0, 30°C, recombinant isozyme VvSDH1)
kcat/KM: 18 mM-1 s-1 for shikimate (pH 7.0, 30°C, recombinant isozyme VvSDH3); 76 mM-1 s-1 for shikimate (pH 7.0, 30°C, recombinant isozyme VvSDH1); 178 mM-1 s-1 for shikimate (pH 9.0, 30°C, recombinant isozyme VvSDH4); 186 mM-1 s-1 for 3-dehydroshikimate (pH 7.0, 30°C, recombinant isozyme VvSDH3); 189 mM-1 s-1 for shikimate (pH 9.0, 30°C, recombinant isozyme VvSDH3); 262 mM-1 s-1 for NADP+ (pH 7.0, 30°C, recombinant isozyme VvSDH1); 537 mM-1 s-1 for NADP+ (pH 9.0, 30°C, recombinant isozyme VvSDH4); 611 mM-1 s-1 for 3-dehydroshikimate (pH 7.0, 30°C, recombinant isozyme VvSDH1); 680 mM-1 s-1 for NADP+ (pH 9.0, 30°C, recombinant isozyme VvSDH3); 862 mM-1 s-1 for NADP+ (pH 7.0, 30°C, recombinant isozyme VvSDH3); 1051 mM-1 s-1 for shikimate (pH 9.0, 30°C, recombinant isozyme VvSDH1); 1113 mM-1 s-1 for NADP+ (pH 9.0, 30°C, recombinant isozyme VvSDH1)
Function: evolution (phylogenetic analysis of VvSDH isozymes, isozyme VvSDH1 belongs to group I, and clusters with four characterized DQD/SDHs: AtSDH, Poptr1, JrSDH, and NtSDH1, group members share about 75% sequence identity); evolution (phylogenetic analysis of VvSDH isozymes, isozyme VvSDH2 belongs to group II, and clusters with Poptr2 and Poptr3, two characterized DQD/SDHs, and NtSDH2, group members share about 71% sequence identity); evolution (phylogenetic analysis of VvSDH isozymes, isozyme VvSDH3 belongs to group III, group members share about 85% sequence identity, four of them from different species (VvSDH3, CasSDH2, FvSDH1, and EgSDH3) accumulate gallic acid-based tannins); evolution (phylogenetic analysis of VvSDH isozymes, isozyme VvSDH4 belongs to group IV, and clusters with with Poptr5, a DQD/SDH characterized in Populus trichocarpa, group members share about 77% sequence identity); metabolism (in plants, the shikimate pathway provides aromatic amino acids that are used to generate numerous secondary metabolites, including phenolic compounds. In this pathway, shikimate dehydrogenases catalyse the reversible dehydrogenation of 3-dehydroshikimate to shikimate); metabolism (in plants, the shikimate pathway provides aromatic amino acids that are used to generate numerous secondary metabolites, including phenolic compounds. In this pathway, shikimate dehydrogenases catalyse the reversible dehydrogenation of 3-dehydroshikimate to shikimate. Gallic acid metabolism in grape berry tissues along development, overview)
Localisation: chloroplast (isozyme VvSDH3 contains a putative chloroplastic transit peptide)
Source tissue: berry; fruit (VvSDH isozymes expression is analysed in the main berry tissues (skin, pulp, and seeds) at three development stages (green stage, veraison, and maturity) to determine their spatial and temporal expression patterns, overview); pericarp (high expression is observed for isozyme VvSDH1 before veraison but its maximum expression level is reached after veraison); pericarp (the VvSDH3 expression level rises during the green stage. At veraison, its expression drops and stays very low throughout the ripening stage); pericarp (VvSDH2 expression is relatively stable during grape development, except for a peak of expression before veraison); pericarp (VvSDH4 expression is relatively stable during grape development, except for a peak of expression before veraison); seed; seed (immature, highest expression level of VvSDH3)
pH optimum: 7 (shikimate dehydrogenase assay at, 3-dehydroshikimate production); 9 (shikimate dehydrogenase assay at, gallate production)
Temperature optimum: 30 °C (assay at)
Cloning: isozyme VvSDH1, sequence comparison and phylogenetic analysis and tree, recombinant expression; isozyme VvSDH2, sequence comparison and phylogenetic analysis and tree, recombinant expression; isozyme VvSDH3, sequence comparison and phylogenetic analysis and tree, recombinant expression; isozyme VvSDH4, sequence comparison and phylogenetic analysis and tree, recombinant expression

Peek, J.; Castiglione, G.; Shi, T.; Christendat, D. Isolation and molecular characterization of the shikimate dehydrogenase domain from the Toxoplasma gondii AROM complex (2014), Mol. Biochem. Parasitol., 194, 16-19.
Organisms: Toxoplasma gondii
Natural substrates and products: shikimate + NADP+ -> 3-dehydroshikimate + NADPH + H+
Cofactors: NADP+ (specificity of TgSDH for NADP+ is consistent with the presence of the NRTXXR motif identified in the primary sequence of the protein)
Inhibitors (-): epigallocatechin gallate; no inhibition by curcumin
IC50: 0.0098 mM for epigallocatechin gallate (pH 8.8, temperature not specified in the publication)
KM: 0.0091 mM for NADP+ (pH 8.8, temperature not specified in the publication); 0.0527 mM for shikimate (pH 8.8, temperature not specified in the publication)
kcat: 2.78 s-1 for shikimate (pH 8.8, temperature not specified in the publication)
Function: evolution (a three-dimensional structural model of TgSDH predicts a high level of conservation in the core structure of the enzyme); metabolism (the enzyme is part of the AROM complex, a large pentafunctional polypeptide, which catalyzes steps two through six of the shikimate pathway in fungi. This complex has the following functional domains (from N- to C-terminus): dehydroquinate synthase, 5-enolypyruvylshikimate-3-phosphate synthase, shikimate kinase, dehydroquinate dehydratase, and SDH. These domains catalyze steps 2, 6, 5, 3, and 4 of the pathway, respectively. The first and last enzymes of the fungal shikimate pathway,3-deoxy-D-arabinoheptulosonate 7-phosphate synthase and chorismate synthase, are discrete enzymes); physiological function (Toxoplasma gondii encodes a large pentafunctional polypeptide known as the AROM complex which catalyzes five reactions in the shikimate pathway, a metabolic pathway required for the biosynthesis of the aromatic amino acids and a promising target for anti-parasitic agents. The shikimate dehydrogenase domain (TgSDH) from the Toxoplasma gondii AROM complex catalyzes the NADP+-dependent oxidation of shikimate in the absence of the remaining AROM domains)
Subunits: x * 50000-60000, recombinant enzyme, SDS-PAGE; structural modeling of TgSDH suggests that the protein's three large amino acid insertions form surface-exposed loops with alpha-helical character, structure modelling and structure comparisons, overview
pH optimum: 8.8 (assay at)

Avitia-Dominguez, C.; Sierra-Campos, E.; Salas-Pacheco, J.M.; Najera, H.; Rojo-Dominguez, A.; Cisneros-Martinez, J.; Tellez-Valencia, A. Inhibition and biochemical characterization of methicillin-resistant Staphylococcus aureus shikimate dehydrogenase: an in silico and kinetic study (2014), Molecules, 19, 4491-4509.
Organisms: Staphylococcus aureus, Staphylococcus aureus ATCC MRSA252
Reaction and mechanism: shikimate + NADP+ = 3-dehydroshikimate + NADPH + H+ (the enzyme catalysis follows a sequential random mechanism, enzyme catalysis depends on acid-basic amino acids) [Staphylococcus aureus]
Natural substrates and products: shikimate + NADP+ -> 3-dehydroshikimate + NADPH + H+ [Staphylococcus aureus, Staphylococcus aureus ATCC MRSA252]
Cofactors: NADP+ [Staphylococcus aureus]
Inhibitors (-): 2,2'-bithiophene-5-carboxylic acid (the inhibitor is identified by virtual screeening, 87% inhibition at 0.2 mM, competitive versus shikimate, uncompetitive versus NADP+. Flexible docking studies reveal that the inhibitor molecule makes interactions with catalytic residues) [Staphylococcus aureus]; 2-[4-(trifluoromethyl)phenyl]-1,3-thiazole-4-carboxylic acid (31% inhibition at 0.2 mM) [Staphylococcus aureus]; 2-[methyl[3-(trifluoromethyl)naphthalen-1-yl]amino]ethan-1-ol (49% inhibition at 0.2 mM) [Staphylococcus aureus]; 3-ethyl-3,4-dihydro-2H-1-benzopyran (31% inhibition at 0.2 mM) [Staphylococcus aureus]; 4-[(morpholin-4-yl)methyl]benzoic acid (31% inhibition at 0.2 mM) [Staphylococcus aureus]; 5-(hex-1-yn-1-yl)furan-2-carboxylic acid (29% inhibition at 0.2 mM) [Staphylococcus aureus]; 6-hydroxy-2,3-dihydrobenzo[b]furan-3-one (the inhibitor is identified by virtual screeening, 99% inhibition at 0.2 mM, mixed-type inhibition versus shikimate, uncompetitive versus NADP+. Flexible docking studies reveal that the inhibitor molecule makes interactions with catalytic residues) [Staphylococcus aureus]; 7-hydroxy-2,2,8-trimethyl-2,3-dihydro-4H-chromen-4-one (the inhibitor is identified by virtual screeening, 87% inhibition at 0.2 mM, competitive versus shikimate, uncompetitive versus NADP+. Flexible docking studies reveal that the inhibitor molecule makes interactions with catalytic residues) [Staphylococcus aureus]; methyl 3-hydroxy-1-benzothiophene-2-carboxylate (33% inhibition at 0.2 mM) [Staphylococcus aureus]; [2-[2-(dimethylamino)ethoxy]phenyl]methanol (45% inhibition at 0.2 mM) [Staphylococcus aureus]
Ki: kinetic study of the enzyme-inhibitor complexes [Staphylococcus aureus]
KM: the enzyme shows Michaelis-Menten kinetics toward both substrates shikimate and NADP+, kinetic analysis, sequential random mechanism, overview [Staphylococcus aureus]; 0.03746 mM for shikimate (pH not specified in the publication, 25°C) [Staphylococcus aureus]; 0.04255 mM for NADP+ (pH not specified in the publication, 25°C) [Staphylococcus aureus]
kcat: 135.8 s-1 for shikimate (pH not specified in the publication, 25°C) [Staphylococcus aureus]; 146.2 s-1 for NADP+ (pH not specified in the publication, 25°C) [Staphylococcus aureus]
kcat/KM: 3430 mM-1 s-1 for NADP+ (pH not specified in the publication, 25°C) [Staphylococcus aureus]; 3620 mM-1 s-1 for shikimate (pH not specified in the publication, 25°C) [Staphylococcus aureus]
Subunits: monomer (1 * 29000, SDS-PAGE) [Staphylococcus aureus]; three-dimensional structure determination by homology modelling and validation [Staphylococcus aureus]
Molecular weight: 29000 Da (gel filtration) [Staphylococcus aureus]
pH optimum: 9-11 [Staphylococcus aureus]
pH range: 6.5-12.5 (activity range, overview) [Staphylococcus aureus]
Temperature optimum: 65 °C [Staphylococcus aureus]
Temperature range: 10-60 °C (activity range, maximum activity at 65°C, inactivation at 70°C) [Staphylococcus aureus]
Cloning: gene aroE, recombinant expression of His6-tagged enzyme in Escherichia coli strain BL21(DE3)pLysS [Staphylococcus aureus]
Purification: recombinant His6-tagged enzyme from Escherichia coli strain BL21(DE3)pLysS by nickel affinity chromatography [Staphylococcus aureus]
Application: drug development (the enzyme is a target for antibacterial drug development) [Staphylococcus aureus]

Li, Z.; Liu, Y.; Bai, X.; Deng, Q.; Wang, J.; Zhang, G.; Xiao, C.; Mei, Y.; Wang, Y. SAR studies on 1,2,4-triazolo[3,4-b][1,3,4]thiadiazoles as inhibitors of Mtb shikimate dehydrogenase for the development of novel antitubercular agents (2015), RSC Adv., 5, 97089-97101.
Organisms: Mycobacterium tuberculosis, Mycobacterium tuberculosis H37Rv
Natural substrates and products: shikimate + NADP+ -> 3-dehydroshikimate + NADPH + H+ [Mycobacterium tuberculosis, Mycobacterium tuberculosis H37Rv]
Cofactors: NADP+ [Mycobacterium tuberculosis]
Inhibitors (-): 1,2,4-triazolo[3,4-b][1,3,4]thiadiazole (half-maximal inhibition at 0.023 mg/ml) [Mycobacterium tuberculosis]; 2-[4-(trifluoromethyl)phenyl]-1,3-thiazole-4-carboxylic acid (31% inhibition at 0.2 mM) [Mycobacterium tuberculosis]; 2-[methyl[3-(trifluoromethyl)naphthalen-1-yl]amino]ethan-1-ol (49% inhibition at 0.2 mM) [Mycobacterium tuberculosis]; 3-(3-fluoropyridin-4-yl)-6-(phenoxymethyl)-1,2,4-triazolo[3,4-b]-1,3,4-thiadiazole [Mycobacterium tuberculosis]; 3-(4-bromophenyl)-6-((2,4-dichlorophenoxy)methyl)-[1,2,4]-triazolo[3,4-b][1,3,4]thiadiazole (half-maximal inhibition at 0.0396 mg/ml) [Mycobacterium tuberculosis]; 3-(4-bromophenyl)-6-((2-methyl-4-chlorophenoxy)methyl)-[1,2,4]triazolo[3,4-b][1,3,4]thiadiazole (half-maximal inhibition at 0.0216 mg/ml) [Mycobacterium tuberculosis]; 3-(4-bromophenyl)-6-((4-chlorophenoxy)methyl)-[1,2,4]triazolo-[3,4-b][1,3,4]thiadiazole (half-maximal inhibition at 0.0363 mg/ml) [Mycobacterium tuberculosis]; 3-(4-bromophenyl)-6-((4-fluorophenoxy)methyl)-[1,2,4]triazolo-[3,4-b][1,3,4]thiadiazole (half-maximal inhibition at 0.0795 mg/ml) [Mycobacterium tuberculosis]; 3-(4-bromophenyl)-6-((4-methoxyphenoxy)methyl)-[1,2,4]triazolo[3,4-b][1,3,4]thiadiazole (half-maximal inhibition at 0.0120 mg/ml) [Mycobacterium tuberculosis]; 3-(4-bromophenyl)-6-((4-nitrophenoxy)methyl)-[1,2,4]triazolo-[3,4-b][1,3,4]thiadiazole (half-maximal inhibition at 0.0586 mg/ml) [Mycobacterium tuberculosis]; 3-(4-chlorophenyl)-6-((2-naphthyloxy)methyl)-[1,2,4]triazolo-[3,4-b][1,3,4]thiadiazole (half-maximal inhibition at 0.168 mg/ml) [Mycobacterium tuberculosis]; 3-(4-chlorophenyl)-6-((4-fluorophenoxy)methyl)-[1,2,4]triazolo-[3,4-b][1,3,4]thiadiazole (half-maximal inhibition at 5.052 mg/ml) [Mycobacterium tuberculosis]; 3-(4-chlorophenyl)-6-((4-nitrophenoxy)methyl)-[1,2,4]triazolo-[3,4-b][1,3,4]thiadiazole (half-maximal inhibition at 0.00937 mg/ml) [Mycobacterium tuberculosis]; 3-(4-fluorophenyl)-6-((2-naphthyloxy)methyl)-[1,2,4]triazolo-[3,4-b][1,3,4]thiadiazole [Mycobacterium tuberculosis]; 3-(4-fluorophenyl)-6-((4-methoxyphenoxy)methyl)-[1,2,4]triazolo[3,4-b][1,3,4]thiadiazole (half-maximal inhibition at 0.0663 mg/ml) [Mycobacterium tuberculosis]; 3-(beta-naphthylmethyl)-6-((4-nitrophenoxy)methyl)-[1,2,4]triazolo[3,4-b][1,3,4]thiadiazole (half-maximal inhibition at 0.0407 mg/ml) [Mycobacterium tuberculosis]; 3-ethyl-3,4-dihydro-2H-1-benzopyran (31% inhibition at 0.2 mM) [Mycobacterium tuberculosis]; 4-[(morpholin-4-yl)methyl]benzoic acid (31% inhibition at 0.2 mM) [Mycobacterium tuberculosis]; 5-(hex-1-yn-1-yl)furan-2-carboxylic acid (29% inhibition at 0.2 mM) [Mycobacterium tuberculosis]; 6-((2,4-dichlorophenoxy)methyl)-3-(3-fluoropyridin-4-yl)-[1,2,4]-triazolo[3,4-b][1,3,4]thiadiazole [Mycobacterium tuberculosis]; 6-((4-bromophenoxy)methyl)-3-(4-bromophenyl)-[1,2,4]triazolo-[3,4-b][1,3,4]thiadiazole (half-maximal inhibition at 0.0144 mg/ml) [Mycobacterium tuberculosis]; 6-((4-bromophenoxy)methyl)-3-(4-chlorophenyl)-[1,2,4]triazolo-[3,4-b][1,3,4]thiadiazole (half-maximal inhibition at 0.00682 mg/ml) [Mycobacterium tuberculosis]; 6-((4-fluorophenoxy)methyl)-3-(beta-naphthylmethyl)-[1,2,4]triazolo[3,4-b][1,3,4]thiadiazole (half-maximal inhibition at 0.0277 mg/ml) [Mycobacterium tuberculosis]; methyl 3-hydroxy-1-benzothiophene-2-carboxylate (33% inhibition at 0.2 mM) [Mycobacterium tuberculosis]; structure-activity relationship studies on 1,2,4-triazolo[3,4-b][1,3,4]thiadiazoles as inhibitors of shikimate dehydrogenase, 3,6-disubstituted triazolothiadiazoles synthesis, overview. The compounds exhibit cytotoxicity against Vero and Hep-G2 cellss, IC50 and MIC values [Mycobacterium tuberculosis]; [2-[2-(dimethylamino)ethoxy]phenyl]methanol (45% inhibition at 0.2 mM) [Mycobacterium tuberculosis]
pH optimum: 9 (assay at) [Mycobacterium tuberculosis]
Temperature optimum: 25 °C (assay at) [Mycobacterium tuberculosis]
Application: drug development (shikimate dehydrogenase is an essential protein for the biosynthesis of the chorismate end product and is a highly promising therapeutic target, especially for the discovery and development of new-generation anti-tuberculosis agents) [Mycobacterium tuberculosis]

Zhang, J.; ten Pierick, A.; van Rossum, H.M.; Seifar, R.M.; Ras, C.; Daran, J.M.; Heijnen, J.J.; Wahl, S.A. Determination of the cytosolic NADPH/NADP ratio in Saccharomyces cerevisiae using shikimate dehydrogenase as sensor reaction (2015), Sci. Rep., 5, 12846.
Organisms: Escherichia coli
Natural substrates and products: shikimate + NADP+ <=> 3-dehydroshikimate + NADPH + H+
Substrates and products: usage of recombinant shikimate dehydrogenase as sensor reaction for determination of the cytosolic NADPH/NADP ratio in Saccharomyces cerevisiae, quantitative measurements of physiological variables in the cytosolic compartment by GC-MS/MS, cytosolic NADPH/NADP ratio in batch experiments, method, overview
Cofactors: NADP+ (specific for); NADPH (specific for)
Specific activity: 9.68 µmol/min/mg (recombinant CEN.PK-aroE strain expressing the enzyme from Eschericha coli, pH 7.0, 25°C); 19.9 µmol/min/mg (pH 9.0, 25°C, recombinant enzyme)
Function: modelling of steady state and dynamic fluxes into pentose phosphate pathway and the flux split ratio into glycolysis and pentose phosphate pathway in Saccharomyces recombinantly expressing Escherichia coli shikimate dehydrogenase, overview
Localisation: cytosol (occurs only in the cytosol)
Variants: steady state cytosolic free and whole cell NADPH/NADP ratio in different Saccharomycs cerevisiae strains, with or without recombinant expression of shikimate dehydrogenase from Escherichia coli, thermodynamics and kinetics, overview
pH optimum: 7 (in vivo assay at); 9 (assay at)
Temperature optimum: 25 °C (assay at); 30 °C (in vivo assay at)
Cloning: gene aroE from Escherichia coli sstrain DH5alpha, recombinant overexpression in Saccharomyces cerevisiae strain CEN.PK 113-5D yielding strain CEN.PK-aroE
Application: analysis (usage of Escherichia coli shikimate dehydrogenase as sensor reaction for determination of the cytosolic NADPH/NADP ratio in Saccharomyces cerevisiae, quantitative measurements of physiological variables in the cytosolic compartment by GC-MS/MS, cytosolic NADPH/NADP ratio in batch experiments, overview. The steady state sensor reaction based cytosolic free NADPH/NADP ratio is 15.6)

Habashi, R.; Hacham, Y.; Dhakarey, R.; Matityahu, I.; Holland, D.; Tian, L.; Amir, R. Elucidating the role of shikimate dehydrogenase in controlling the production of anthocyanins and hydrolysable tannins in the outer peels of pomegranate (2019), BMC Plant Biol., 19, 476 .
Organisms: Punica granatum
Natural substrates and products: 3-dehydroshikimate + NADPH + H+ -> shikimate + NADP+
Substrates and products: 3-dehydroshikimate + NADP+ <=> gallate + NADPH + H+; 3-dehydroshikimate + NADPH + H+ <=> shikimate + NADP+; analyzing the catalytic activity of SDH, the enzyme produce shikimate from 3-dehydroshikimate (3-DHS) in the presence of NADPH as a cofactor, whereas it forms gallic acid in the presence of NADP+
Cofactors: NADP+; NADPH
Function: metabolism (the outer peels of Punica granatum fruits possess two groups of polyphenols: anthocyanins (ATs) and hydrolysable tannins (HTs). Their biosynthesis intersects at 3-dehydroshikimate (3-DHS) in the shikimate pathway by the activity of shikimate dehydrogenase (SDH), which converts 3-DHS to shikimate (providing the precursor for AT biosynthesis) or to gallic acid (the precursor for HTs biosynthesis) using NADPH or NADP+ as a cofactor. The outer fruit peel is subjected to light/dark treatment and osmotic stresses (imposed by different sucrose concentrations) showing that light with high sucrose promotes the synthesis of ATs, while dark at the same sucrose concentration promotes the synthesis of HTs. Role of PgSDH in the branch point leading to gallic acid and shikimate, detailed overview. The activity of isozymes PgSDH3, PgSDH3a and PgSDH4 may lead to the synthesis of phenols required for protecting the cells from osmotic stress. Since PgSDH3.2 has a plastid transit peptide, it may mainly use the NADP+ that accumulates in the dark in plastids, while PgSDH3.1, PgSDH3a and PgSDH4 use this cofactor that mainly accumulates during stress); physiological function (role of shikimate dehydrogenase in controlling the production of anthocyanins (ATs) and hydrolysable tannins (HTs) in the outer peels of pomegranate, Punica granatum. The biosynthesis of HTs and ATs competes for the same substrate, 3-DHS, and that SDH activity is regulated not only by the NADPH/NADP+ ratio, but also by the expression of the PgSDHs)
Expression: the expression of PgSDH1, which presumably contributes to shikimate biosynthesis, was relatively constant at different sucrose concentrations. The transcript levels of PgSDH3s and PgSDH4 increased with the accumulation of gallic acid and HTs under osmotic stress, which apparently accumulates to protect the cells from the stress
Source tissue: callus; exocarp (peel-tissue culture)
Cloning: genes encoding PgSDH1, PgSDH3-1,2, PgSDH3a-1,2, and PgSDH4, DNA and amino acid sequence determination and analysis, sequence comparisons and phylogenetic analysis, genes PgSDH3 and PgSDH3a occur in tandem
Application: food industry (the biosynthesis of anthocyanins (ATs) and hydrolysable tannins (HTs) competes for the same substrate, 3-DHS, and SDH activity is regulated not only by the NADPH/NADP+ ratio, but also by the expression of the pomegranate shikimate dehydrogenases, PgSDHs. Since the outer peel affects the customer's decision regarding fruit consumption, such knowledge can be utilized for the development of genetic markers for breeding pomegranates having higher levels of both ATs and HTs)

Enriquez-Mendiola, D.; Tellez-Valencia, A.; Sierra-Campos, E.; Campos-Almazan, M.; Valdez-Solana, M.; Gomez Palacio-Gastelum, M.; Avitia-Dominguez, C. Kinetic and molecular dynamic studies of inhibitors of shikimate dehydrogenase from methicillin-resistant Staphylococcus aureus (2019), Chem. Biol. Drug Des., 94, 1504-1517 .
Organisms: Staphylococcus aureus
Natural substrates and products: shikimate + NADP+ <=> 3-dehydroshikimate + NADPH + H+
Cofactors: NADP+; NADPH
Inhibitors (-): 1,3-benzodioxole-5-carbothioamide (the compound shows higher affinity for the shikimate binding site than for the NADP+ binding site, mixed full inhibition mechanism versus shikimate, non-competitive full inhibition mechanism versus NADP+, interaction analysis and enzyme-bound structure, overview. 75% inhibition at 0.4 mM); 5-[4-(1H-imidazol-2-ylcarbonyl)phenyl]thiophene-2-carboxylic acid (the compound shows higher affinity for the shikimate binding site than for the NADP+ binding site, uncompetitive full inhibition versus shikimate and mixed full inhibition versus NADP+, interaction analysis and enzyme-bound structure, overview. 98% inhibition at 0.4 mM); 6-(2,6-dichlorophenoxy) pyridin-3-amine (60% inhibition at 0.4 mM); 6-amino-1,2,3,4-tetrahydronaphthalen-1-one (the compound presents a higher affinity for NADP+ binding site than for shikimate binding, mixed partial inhibition mechanism versus NADP+ and mixed full versus shikimate, interaction analysis and enzyme-bound structure, overview. 91% inhibition at 0.4 m); 6-hydroxy-1-benzofuran-3(2H)-one; 6-hydroxy-7-methyl-1-benzofuran-3(2H)-one (mixed partial inhibition mechanism versus NADP+ and shikimate, interaction analysis and enzyme bound structure, overview. 98% inhibition at 0.4 mM); 7-hydroxy-2,2,8-trimethyl-2,3-dihydro-4H-1-benzopyran-4-one; cyclopropyl(5-hydroxy-1-benzofuran-3-yl)methanone (32% inhibition at 0.4 mM); ethyl 5-(1H-pyrazol-3-yl)thiophene-2-carboxylate (28% inhibition at 0.4 mM); structure-based inhibitor design, small-molecule library screening, inhibition mechanism analysis; N-methyl-N-(quinolin-6-ylmethyl)amine (63% inhibition at 0.4 mM); N-[2,2-dimethyl-6-(1-methyldioxidan-1-ium-1-yl)-3,4-dihydro-2H-1-benzopyran-4-yl]-N2-methyl-N2-[(pyridin-2-yl)methyl]glycinamide (34% inhibition at 0.4 mM); [2,2'-bithiophene]-5-carboxylic acid; [4-(4-methylperhydro-1,4-diazepin-1-yl)phenyl]methanol (67% inhibition at 0.4 mM)
Ki: inhibition kinetics and mechanisms, molecular dynamics simulation, overview; 0.0083 mM for [4-(4-methylperhydro-1,4-diazepin-1-yl)phenyl]methanol (pH 8.0, 25°C, versus NADP+); 0.0103 mM for [4-(4-methylperhydro-1,4-diazepin-1-yl)phenyl]methanol (pH 8.0, 25°C, versus shikimate); 0.046 mM for 6-amino-1,2,3,4-tetrahydronaphthalen-1-one (pH 8.0, 25°C, versus NADP+); 0.075 mM for 1,3-benzodioxole-5-carbothioamide (pH 8.0, 25°C, versus shikimate); 0.083 mM for 5-[4-(1H-imidazol-2-ylcarbonyl)phenyl]thiophene-2-carboxylic acid (pH 8.0, 25°C, versus shikimate); 0.101 mM for 6-amino-1,2,3,4-tetrahydronaphthalen-1-one (pH 8.0, 25°C, versus shikimate); 0.213 mM for 5-[4-(1H-imidazol-2-ylcarbonyl)phenyl]thiophene-2-carboxylic acid (pH 8.0, 25°C, versus NADP+); 0.246 mM for 1,3-benzodioxole-5-carbothioamide (pH 8.0, 25°C, versus NADP+)
KM: Michaelis-Menten kinetics
pH optimum: 8 (NADP+ reduction assay at)
Temperature optimum: 25 °C (NADP+ reduction assay at)

Li, J.; Wu, G.; Fu, Q.; Ge, H.; Liu, S.; Li, X.; Cheng, B. Exploring the influence of conserved lysine69 on the catalytic activity of the Helicobacter pylori shikimate dehydrogenase a combined QM/MM and MD simulations (2019), Comput. Biol. Chem., 83, 107098 .
Organisms: Helicobacter pylori
Natural substrates and products: shikimate + NADP+ <=> 3-dehydroshikimate + NADPH + H+
Cofactors: NADP+; NADPH
Function: malfunction (mutation of Lys69 to alanine significantly reduces the catalytic efficiency of Helicobacter pylori SDH. Mutation of Lys69 triggers the movement of shikimate away from the active site of SDH, thereby disrupting the catalytic activity); the conserved Lys69 plays an important role in the catalytic activity of Helicobacter pylori SDH, structure-function analysis using the structure of SDH in complex with shikimate and NADP+ (PDB ID 3PHI). Two-layered ONIOM-based quantum mechanics/molecular mechanics (QM/MM) calculation and molecular dynamics (MD) simulations are performed to explore the role of Lys69 in SDH activity, overview. In addition to act as a catalytic base, the conserved Lys69 plays an additional, important role in the maintenance of the substrate shikimate in the active site, facilitating the catalytic reaction between the cofactor NADP+ and shikimate. Shikimate forms hydrogen bonds with Ser16, Ser18, and Tyr210. The C3-hydroxyl group of shikimate is hydrogen bonded to the side chain amide group of Gln237. The C4-hydroxyl group of shikimate donates hydrogen bonds with both the side chain amide group of Asn90 and the carboxylate group of Asp105. The C5-hydroxyl group of shikimate makes hydrogen bonds with the side chain hydroxyl group of Thr65 and the side chain ammonium group of Lys69. Comparison of active site structures of wild-type and mutant K69A enzymes; physiological function (shikimate dehydrogenase (SDH) catalyzes the reversible, NADPH-dependent reduction of 3-dehydroshikimate to shikimate, involved in the shikimate pathway)
Variants: K69A (site-directed mutagenesis, the mutant shows significantly reduced the catalytic efficiency compared to wild-type enzyme)

Huang, K.; Li, M.; Liu, Y.; Zhu, M.; Zhao, G.; Zhou, Y.; Zhang, L.; Wu, Y.; Dai, X.; Xia, T.; Gao, L. Functional analysis of 3-dehydroquinate dehydratase/shikimate dehydrogenases involved in shikimate pathway in Camellia sinensis (2019), Front. Plant Sci., 10, 1268 .
Organisms: Camellia sinensis
Natural substrates and products: shikimate + NADP+ <=> 3-dehydroshikimate + NADPH + H+
Cofactors: NADP+; NADPH
KM: 0.046 mM for NADP+ (pH 7.5, 30°C, recombinant isozyme CsDQD/SDHD, with shikimate); 0.115 mM for NADP+ (pH 7.5, 30°C, recombinant isozyme CsDQD/SDHc, with shikimate); 0.138 mM for NADP+ (pH 7.5, 30°C, recombinant isozyme CsDQD/SDHa, with shikimate); 0.2 mM for shikimate (pH 7.5, 30°C, recombinant isozyme CsDQD/SDHc, with NADP+); 0.249 mM for NADPH (pH 7.5, 30°C, recombinant isozyme CsDQD/SDHD, with 3-dehydroshikimate); 0.267 mM for NADPH (pH 7.5, 30°C, recombinant isozyme CsDQD/SDHc, with 3-dehydroshikimate); 0.27 mM for NADPH (pH 7.5, 30°C, recombinant isozyme CsDQD/SDHa, with 3-dehydroshikimate); 0.273 mM for shikimate (pH 7.5, 30°C, recombinant isozyme CsDQD/SDHa, with NADP+); 0.287 mM for 3-dehydroshikimate (pH 7.5, 30°C, recombinant isozyme CsDQD/SDHa, with NADPH); 0.331 mM for 3-dehydroshikimate (pH 7.5, 30°C, recombinant isozyme CsDQD/SDHc, with NADPH); 0.466 mM for 3-dehydroshikimate (pH 7.5, 30°C, recombinant isozyme CsDQD/SDHd, with NADPH); 0.611 mM for shikimate (pH 7.5, 30°C, recombinant isozyme CsDQD/SDHD, with NADP+)
kcat: 0.006 s-1 for NADP+ (pH 7.5, 30°C, recombinant isozyme CsDQD/SDHD, with shikimate); 0.043 s-1 for NADP+ (pH 7.5, 30°C, recombinant isozyme CsDQD/SDHc, with shikimate); 0.046 s-1 for 3-dehydroshikimate (pH 7.5, 30°C, recombinant isozyme CsDQD/SDHd, with NADPH); 0.049 s-1 for NADPH (pH 7.5, 30°C, recombinant isozyme CsDQD/SDHD, with 3-dehydroshikimate); 0.052 s-1 for NADPH (pH 7.5, 30°C, recombinant isozyme CsDQD/SDHc, with 3-dehydroshikimate); 0.085 s-1 for shikimate (pH 7.5, 30°C, recombinant isozyme CsDQD/SDHD, with NADP+); 0.107 s-1 for shikimate (pH 7.5, 30°C, recombinant isozyme CsDQD/SDHc, with NADP+); 0.117 s-1 for NADP+ (pH 7.5, 30°C, recombinant isozyme CsDQD/SDHa, with shikimate); 0.153 s-1 for shikimate (pH 7.5, 30°C, recombinant isozyme CsDQD/SDHa, with NADP+); 0.168 s-1 for 3-dehydroshikimate (pH 7.5, 30°C, recombinant isozyme CsDQD/SDHc, with NADPH); 0.202 s-1 for NADPH (pH 7.5, 30°C, recombinant isozyme CsDQD/SDHa, with 3-dehydroshikimate); 0.405 s-1 for 3-dehydroshikimate (pH 7.5, 30°C, recombinant isozyme CsDQD/SDHa, with NADPH)
kcat/KM: 0.099 mM-1 s-1 for 3-dehydroshikimate (pH 7.5, 30°C, recombinant isozyme CsDQD/SDHd, with NADPH); 0.13 mM-1 s-1 for NADP+ (pH 7.5, 30°C, recombinant isozyme CsDQD/SDHD, with shikimate); 0.139 mM-1 s-1 for shikimate (pH 7.5, 30°C, recombinant isozyme CsDQD/SDHD, with NADP+); 0.195 mM-1 s-1 for NADPH (pH 7.5, 30°C, recombinant isozyme CsDQD/SDHc, with 3-dehydroshikimate); 0.197 mM-1 s-1 for NADPH (pH 7.5, 30°C, recombinant isozyme CsDQD/SDHD, with 3-dehydroshikimate); 0.374 mM-1 s-1 for NADP+ (pH 7.5, 30°C, recombinant isozyme CsDQD/SDHc, with shikimate); 0.508 mM-1 s-1 for 3-dehydroshikimate (pH 7.5, 30°C, recombinant isozyme CsDQD/SDHc, with NADPH); 0.535 mM-1 s-1 for shikimate (pH 7.5, 30°C, recombinant isozyme CsDQD/SDHc, with NADP+); 0.56 mM-1 s-1 for shikimate (pH 7.5, 30°C, recombinant isozyme CsDQD/SDHa, with NADP+); 0.748 mM-1 s-1 for NADPH (pH 7.5, 30°C, recombinant isozyme CsDQD/SDHa, with 3-dehydroshikimate); 0.848 mM-1 s-1 for NADP+ (pH 7.5, 30°C, recombinant isozyme CsDQD/SDHa, with shikimate); 1.411 mM-1 s-1 for 3-dehydroshikimate (pH 7.5, 30°C, recombinant isozyme CsDQD/SDHa, with NADPH)
Specific activity: relative activities for 3-dehydrochikimate reduction and shikimate oxidation of purified recombinant isozymes, overview
Function: evolution (four CsDQD/SDH isozyme proteins are cloned from Camellia sinensis. Three CsDQD/SDH isozymes show 3-dehydroshikimate (3-DHS) reduction and shikimate (SA) oxidation functions with individual differences between the catalytic efficiency of 3-DHS reduction and SA oxidation. Isozyme CsDQD/SDHa has higher catalytic efficiency for 3-DHS reduction than for SA oxidation, isozyme CsDQD/SDHd shows the opposite tendency, and isozyme CsDQD/SDHc has almost equal catalytic efficiency for 3-DHS reduction and SA oxidation. In vitro, Gallic acid (GA) is mainly generated from 3-DHS through nonenzymatic conversion. Isozymes CsDQD/SDHc and CsDQD/ SDHd genes are involved in GA synthesis); malfunction (the mutation of residues Ser338 and NRT to Gly and DI/LD in the SDH unit is the reason for the low activity of isozyme CsDQD/SDHb for 3-DHS reduction and SA oxidation); metabolism (3-dehydroquinate dehydratase/shikimate dehydrogenase (DQD/SDH) is a key enzyme for catalyzing the conversion of 3-dehydroshikimate (3-DHS) to shikimate (SA). It also potentially participates in gallic acid (GA) synthesis in a branch of the SA pathway. Gallic acid (GA) is a precursor for polyphenol synthesis. The CsDQD/SDHc and CsDQD/ SDHd genes are involved in GA synthesis. In plants, DQD/SDH, a bifunctional enzyme, is crucial in the third and fourth reversible reactions in the SA pathway. Biosynthetic pathway of gallic acid and shikimic acid in plants, overview. GA could be spontaneously generated from 3-DHS in the enzymatic or nonenzymatic CsDQD/SDHs assay when using 3-DHS and the coenzyme NADP+ as substrates); physiological function (3-dehydroquinate dehydratase/shikimate dehydrogenase (DQD/SDH) is a key enzyme for catalyzing the conversion of 3-dehydroshikimate (3-DHS) to shikimate (SA). It also potentially participates in gallic acid (GA) synthesis in a branch of the SA pathway. Quantitative RT-PCR analysis shows that CsDQD/SDHc and CsDQD/SDHd expression is correlated with GA and 1-O-galloyl-beta-D-glucose accumulation in Camellia sinensis. The SA pathway is important to plant growth, development, and defense. Polyphenols in tea plants, including phenolic acids, catechins, and flavonol derivatives, not only determine the mouthfeel of tea infusions but also provide health benefits)
Source tissue: bud; leaf (first and second); activities and phenolic contents in different tissues from CsDQD/SDH isozymes a-d, overview; root; stem
Variants: G338S/G381T/D483N/L484R/D485T (site-directed mutagenesis, mutant MTCsDQD/SDHb has a similar reduction activity of 3-DHS and had six times higher oxidation activity of SA than wild-type isozyme CsDQD/SDHb, suggesting that the mutation of residues Ser338 and NRT to Gly and DI/LD in the SDH unit is the reason for the low activity of CsDQD/SDHb, respectively); referring to the model of Arabidopsis thaliana protein crystal structure, the amino acid residue sites of Gly338, Gly381, Asp483, Leu484, and Asp485 in CsDQD/SDHb are mutated to Ser338, Thr381, Asn483, Arg484, and Thr485, respectively, the mutant protein is named MTCsDQD/SDHb
pH optimum: 7.5 (assay at)
Temperature optimum: 30 °C (assay at)
Cloning: multiple DQD/SDH protein sequences are obtained from Phytozome 12.0 and NCBI, phylogenetic analysis and tree, recombinant expression of CsDQD/SDH isozymes in Escherichia coli strain NovaBlue (DE3)
Purification: recombinant CsDQD/SDH isozymes from Escherichia coli strain NovaBlue (DE3) by maltose affinity chromatography and ultrafiltration

Enzyme: EC 1.1.1.25: shikimate dehydrogenase (NADP+).
Bontpart 2016, Protein: SDH1 (A0A168S2B8), A0A168S2G5, A0A168S2H6, SDH2 (D7TUX1)
Bontpart 2016, Names used: SDH; VvSDH1; VvSDH2; VvSDH3; VvSDH4
Peek 2014b, Names used: TgSDH
Avitia-Dominguez 2014, Names used: AroE [Staphylococcus aureus]; SDH [Staphylococcus aureus]
Li 2015, Protein: wild-tpe and clinical Mtb strains MDRTB and RDRTB exhibiting resistant profiles to isoniazid and rifampin [Mycobacterium tuberculosis, Mycobacterium tuberculosis H37Rv]
Li 2015, Names used: AroE [Mycobacterium tuberculosis]; SDH [Mycobacterium tuberculosis]
Zhang 2015, Protein: aroE (P15770)
Zhang 2015, Names used: AroE; SDH
Habashi 2019, Protein: LOC116214372 (A0A6P8EJ47) (six PgSDH isozymes (PgSDH1, PgSDH3-1/2, PgSDH3a-1/2, and PgSDH4) are identified in pomegranate, 33 pomegranate accessions, including accession UG28, collected from the Havat Hamataim, Israel)
Habashi 2019, Names used: PgSDH; SDH
Enriquez-Mendiola 2019, Protein: MRSA
Enriquez-Mendiola 2019, Names used: SaSDH; SDH; shikimate dehydrogenase
Li 2019, Names used: SDH
Huang 2019, Protein: A0A3G3BK08 (four isozymes CsDQD/SDHa-d)
Huang 2019, Names used: 3-dehydroquinate dehydratase/shikimate dehydrogenase; CsDQD/SDH; DQD/SDH; cf. EC 4.2.1.10